Demyelination, increased leads to Delayed neuropathy, increased
Key event relationship 3355, AOP-Wiki
Upstream event: Demyelination, increased
Downstream event: Delayed neuropathy, increased

Taxa (evidence): Homo sapiens
Sex: Unspecific

Part of:
- Inhibition of neuropathy target esterase leading to delayed neuropathy via lysolecithin cell membrane integration (AOP 543)
- Inhibition of neuropathy target esterase leading to delayed neuropathy via increased inflammation (AOP 544)

Evidence collection:
Literature reviews were conducted by searching through databases including PubMed and Google Scholar. Search terms included “organophosphates”, “OPIDN”, “OPIDP”, and “delayed neuropathy” used in combination with a variety of phrases such as “enzyme inhibition”, “demyelination”, “demyelinating lesions”, “weakness”, and “endogenous substrate.” After establishment of the general outline for the AOP, search terms broadened to commonly include the words “neuropathy target esterase”, “irreversible aging”, “lysolecithin”, “lysophosphatidylcholine”, “inflammation”, “chemokines”, “surfactant”, “membrane disruption”, “oligodendrocyte susceptibility”, and “oligodendrocyte death.” Exclusion criteria included publications that focused on nervous tissue damage that did not involve changes to oligodendrocytes or myelin considering that this pathway focused on a single mechanism of a larger overall AOP network, and the goal was to specifically focus on progression of demyelination causing delayed neuropathy. Additional resources were also identified in the references of publications explored during database searches and were used to further develop KEs.

Weight of evidence:
Modified Marchi staining of spinal cord slices from hens administered the organophosphate chemicals diisopropyl fluorophosphate (DFP), mipafox, or TOCP orally or via subcutaneous injections noted that animals presenting with a late paralysis that occurred 2-3 weeks after exposure also had demyelinating lesions that were especially apparent in the spinal cord (Barnes & Denz, 1953). Further analysis of the most affected regions in the spinal cord track indicates that regions of demyelination correspond with nerve tracts of both sensory and motor nerves, which could help explain the presentation of symptoms. For example, as seen in figure 5A there is a concentration of demyelination around the posterior median fissure in a region thought to correspond to the gracile fasciculus in humans, which is a sensory spinal cord tract. Meanwhile figure 5B displays focused demyelination laterally in the spinocerebellar tract of hens, which corresponds to proprioception and motor functions and has homologous structures in humans (Barnes & Denz, 1953).
Figure 5: Marchi method staining for demyelination following organophosphate administration in hens, wherein dark stains represent demyelination. (A) Upper dorsal cord, showing demyelination of gracile fasciculus in posterior columns; (B) upper cervical cord, showing damaged fibers grouped in lateral columns. Image adapted from: (Barnes & Denz, 1953).
Similar results were seen in studies using mallards orally administered the organophosphates ethyl p-nitrophenyl phenylphosphorothioate (EPN) or leptophos, which indicated that demyelinating lesions and clinical OPIDN symptoms are closely related. In this second study, evidence supporting the biological plausibility of this KER is notably apparent as the severity of demyelination has a linear relationship not only to the administered dose of EPN but also to the number of ducks exhibiting ataxia or paralysis.

Quantitative understanding:
While no test animals displayed neuropathy symptoms at the lowest dose, this concentration was capable of producing barely detectable demyelination. At higher doses, delayed neuropathy was present in all test animals along with clear evidence of demyelination (Hoffman, Sileo, & Murray, 1984). This appears to suggest that demyelination occurs as a first step and at lower exposure doses before being followed by neuropathy at higher doses dependent upon the initial demyelination.

References:
Barnes, J. M., & Denz, F. A. (1953). Experimental demyelination with organo-phosphorus compounds. Journal of Pathology and Bacteriology, 65(2), 597-605.
Hoffman, D. J., Sileo, L., & Murray, H. C. (1984). Subchronic organophosphorus ester-induced delayed neurotoxicity in mallards. Toxicology and Applied Pharmacology, 75(1), 128-136.